dicholesteroyl diselenide
Rattus norvegicus, Comparative Toxicogenomics Database, MeSH C539240

Dicholesteroyl diselenide results in decreased activity of protein:
- Alad (PMID 18804525)
